Text mining of the figure suggests these Homo sapiens genes: MFAP1, ARNT2, EPAS1, HIF1A, WDTC1, HIF3A, NT5E, ARNT

Caption: Summary: the hypoxia-adenosine link during intestinal inflammation and disease.Inflamed tissues often become severely hypoxic, whereas tissue hypoxia can lead to tissue inflammation. HIFs are stabilized in these conditions, binding hypoxia-response elements (HREs) in target genes. Adenosine signaling pathway genes are direct gene targets of hypoxia/HIFs. In general, HIF-1α-mediated increase of adenosine signaling is tissue protective (e.g., IBD and intestinal I/R injury), whereas in cancer, HIFs may target extracellular adenosine/adenosine signaling genes to promote tumorigenesis. Boxes: Lower right: Inflammation alters tissue metabolism, reducing the supply of nutrients and oxygen to tissues. In turn, inflamed tissues become profoundly hypoxic. Middle right: Hypoxia signaling. Both proline hydroxylases (PHDs) and asparaginyl hydroxylase factor inhibiting HIF (FIH; indicated as asparagine hydroxylase) serve an important role as oxygen sensors, controlling the activity of HIFs. In normoxia, HIFs are rapidly targeted for degradation by proline hydroxylase (PHDs) and von Hippel-Lindau (VHL; not shown), an E3 ubiquitin ligase. In hypoxia, HIF-α is stabilized. Oxygen is an essential co-factor of PHDs and asparagine hydroxylase. HIFs (α and β subunits) translocate to the nucleus and dimerize, binding to HREs of target genes. Top right: Adenosine signaling. Multiple adenosine pathway genes are targets of hypoxia/HIFs. The increased release of ATP/ADP to the cell surface and hypoxia/HIF-mediated regulation of extracellular adenosine pathway genes (see . for details) together enhance adenosine signaling.
Paper: The hypoxia-adenosine link during intestinal inflammation. Jessica L. Bowser, et al. J Immunol. ;200(3):897-907. PMC5784778, F2
Pathway figure: Summary: the hypoxia-adenosine link during intestinal inflammation and disease.Inflamed tissues often become severely hypoxic, whereas tissue hypoxia can lead to tissue inflammation
